# SKP2
Type: protein
Organism: Homo sapiens
Identifier: Q13309
Protein name: S-phase kinase-associated protein 2

Curated causal relations that act on it:
CDK2 (Cyclin-dependent kinase 2) stabilizes SKP2 by phosphorylation at Ser64 (SNLGHPEsPPRKRLK).
  Evidence (PMID 18239684): The activity of SCF(Skp2) is regulated by the Cyclin-dependent kinase (CDK)2-mediated phosphorylation of Skp2 on Ser64 allows its expression in mid-G1 phase, even in the presence of active APC(Cdh1). Reciprocally, dephosphorylation of Skp2 by the mitotic phosphatase Cdc14B at the M --> G1 transition promotes its degradation by APC(Cdh1).

PIM1 (Serine/threonine-protein kinase pim-1) up-regulates the activity of SKP2 by phosphorylation at Ser64 (SNLGHPEsPPRKRLK), Thr417 (WGIKCRLtLQKPSCL), Ser72 (PPRKRLKsKGSDKDF).
  Evidence (PMID 20663873; Homo sapiens, HeLa cell): We found that expression of Pim-1 increases the level of Skp2 through direct binding and phosphorylation of multiple sites on this protein. Along with known Skp2 phosphorylation sites including Ser(64) and Ser(72), we have identified Thr(417) as a unique Pim-1 phosphorylation target. Phosphorylation of Thr(417) controls the stability of Skp2 and its ability to degrade p27.

TGFB1 (Transforming growth factor beta-1 proprotein) down-regulates SKP2 (indirect).
  Evidence (PMID 21212736; Homo sapiens): Skp2, a f-box protein that determines the substrate specificity for scf ubiquitin ligase, has recently been demonstrated to be degraded by cdh1/apc in response to tgfbeta signaling.

WNT7A (Protein Wnt-7a) down-regulates the activity of SKP2 by binding.
  Evidence (PMID 31886205; Homo sapiens, HEP-3B cell): These findings suggested that Wnt7a upregulated P21 and P27 by inactivating SKP2.

CDC14B (Dual specificity protein phosphatase CDC14B) destabilizes SKP2 by dephosphorylation at Ser64 (SNLGHPEsPPRKRLK).
  Evidence (PMID 18239684; Homo sapiens): The activity of SCF(Skp2) is regulated by the Cyclin-dependent kinase (CDK)2-mediated phosphorylation of Skp2 on Ser64 allows its expression in mid-G1 phase, even in the presence of active APC(Cdh1). Reciprocally, dephosphorylation of Skp2 by the mitotic phosphatase Cdc14B at the M --> G1 transition promotes its degradation by APC(Cdh1).

AKT1 (RAC-alpha serine/threonine-protein kinase) down-regulates the activity of SKP2 by phosphorylation at Ser72 (PPRKRLKsKGSDKDF).
  Evidence (PMID 19270695; Homo sapiens): We further show that Akt1 phosphorylates Skp2 at Ser72, which is required to disrupt the interaction between Cdh1 and Skp2.

Cullin 1-RBX1-Skp1 (complex: RBX1, SKP1, CUL1) destabilizes SKP2 by polyubiquitination.
  Evidence (PMID 11032804; in vitro): These results suggest that degradation of Skp2 in G(0)/G(1) is mediated, at least in part, by an autocatalytic mechanism involving a Skp2-bound Cul1-based core ubiquitin ligase and imply a role for this mechanism in the suppression of SCF(Skp2) ubiquitin protein ligase function during the G(0)/G(1) phases of the cell cycle.